Ozone (part 21 of 32)
Mus musculus, Comparative Toxicogenomics Database, MeSH D010126

- [Air Pollutants results in increased abundance of Ozone] which results in increased expression of NTM mRNA (PMID 27106289, 34911549)
- [Air Pollutants results in increased abundance of Ozone] which results in increased expression of NTN1 mRNA (PMID 27106289)
- [Air Pollutants results in increased abundance of [Ozone co-treated with Soot]] which results in decreased expression of NTN4 mRNA (PMID 34911549)
- [Air Pollutants results in increased abundance of Ozone] which results in decreased expression of NTN4 mRNA (PMID 34911549)
- [Air Pollutants results in increased abundance of [Ozone co-treated with Soot]] which results in decreased expression of NTNG2 mRNA (PMID 34911549)
- [Air Pollutants results in increased abundance of Ozone] which results in decreased expression of NTNG2 mRNA (PMID 34911549)
- [Air Pollutants results in increased abundance of [Ozone co-treated with Soot]] which results in increased expression of NUBP2 mRNA (PMID 34911549)
- [Air Pollutants results in increased abundance of [Ozone co-treated with Soot]] which results in increased expression of NUDC mRNA (PMID 34911549)
- [Air Pollutants results in increased abundance of Ozone] which results in increased expression of NUDCD1 mRNA (PMID 34911549)
- [Air Pollutants results in increased abundance of Ozone] which results in decreased expression of NUDCD3 mRNA (PMID 27106289)
- [Air Pollutants results in increased abundance of [Ozone co-treated with Soot]] which results in increased expression of NUDT1 mRNA (PMID 34911549)
- [Air Pollutants results in increased abundance of Ozone] which results in increased expression of NUDT1 mRNA (PMID 34911549)
- [Air Pollutants results in increased abundance of [Ozone co-treated with Soot]] which results in increased expression of NUDT10 mRNA (PMID 34911549)
- [Air Pollutants results in increased abundance of [Ozone co-treated with Soot]] which results in increased expression of NUDT11 mRNA (PMID 34911549)
- [Air Pollutants results in increased abundance of [Ozone co-treated with Soot]] which results in increased expression of NUDT5 mRNA (PMID 34911549)
- [Air Pollutants results in increased abundance of Ozone] which results in increased expression of NUDT5 mRNA (PMID 34911549)
- [Air Pollutants results in increased abundance of Ozone] which results in decreased expression of NUDT7 mRNA (PMID 34911549)
- [Air Pollutants results in increased abundance of [Ozone co-treated with Soot]] which results in increased expression of NUDT8 mRNA (PMID 34911549)
- [Air Pollutants results in increased abundance of [Ozone co-treated with Soot]] which results in increased expression of NUF2 mRNA (PMID 34911549)
- [Air Pollutants results in increased abundance of Ozone] which results in increased expression of NUF2 mRNA (PMID 27106289, 34911549)
- [Air Pollutants results in increased abundance of [Ozone co-treated with Soot]] which results in decreased expression of NUMB mRNA (PMID 34911549)
- [Air Pollutants results in increased abundance of Ozone] which results in increased expression of NUP155 mRNA (PMID 34911549)
- [Air Pollutants results in increased abundance of [Ozone co-treated with Soot]] which results in increased expression of NUP37 mRNA (PMID 34911549)
- [Air Pollutants results in increased abundance of [Ozone co-treated with Soot]] which results in increased expression of NUP43 mRNA (PMID 34911549)
- [Air Pollutants results in increased abundance of Ozone] which results in increased expression of NUP43 mRNA (PMID 34911549)
- [Air Pollutants results in increased abundance of [Ozone co-treated with Soot]] which results in increased expression of NUP93 mRNA (PMID 34911549)
- [Air Pollutants results in increased abundance of Ozone] which results in decreased expression of NUPR1 mRNA (PMID 34911549)
- [Air Pollutants results in increased abundance of [Ozone co-treated with Soot]] which results in increased expression of NUSAP1 mRNA (PMID 34911549)
- [Air Pollutants results in increased abundance of Ozone] which results in increased expression of NUSAP1 mRNA (PMID 27106289, 34911549)
- TTPA protein affects the reaction [Ozone results in increased expression of NUSAP1 mRNA] (PMID 19555225)
- [Air Pollutants results in increased abundance of [Ozone co-treated with Soot]] which results in increased expression of NUTF2 mRNA (PMID 34911549)
- [Air Pollutants results in increased abundance of Ozone] which results in increased expression of NUTF2 mRNA (PMID 34911549)
- [Air Pollutants results in increased abundance of Ozone] which results in increased expression of NXF2 mRNA (PMID 27106289)
- [Air Pollutants results in increased abundance of Ozone] which results in decreased expression of NXNL2 mRNA (PMID 27106289)
- [Air Pollutants results in increased abundance of [Ozone co-treated with Soot]] which results in decreased expression of NXPE2 mRNA (PMID 34911549)
- [Air Pollutants results in increased abundance of [Ozone co-treated with Soot]] which results in decreased expression of NXPE3 mRNA (PMID 34911549)
- [Air Pollutants results in increased abundance of Ozone] which results in decreased expression of NXPE3 mRNA (PMID 34911549)
- [Air Pollutants results in increased abundance of [Ozone co-treated with Soot]] which results in decreased expression of NXPH3 mRNA (PMID 34911549)
- [Air Pollutants results in increased abundance of Ozone] which results in decreased expression of NXPH3 mRNA (PMID 34911549)
- [Air Pollutants results in increased abundance of [Ozone co-treated with Soot]] which results in decreased expression of NYNRIN mRNA (PMID 34911549)
- [Air Pollutants results in increased abundance of [Ozone co-treated with Soot]] which results in decreased expression of NYX mRNA (PMID 34911549)
- [Air Pollutants results in increased abundance of Ozone] which results in decreased expression of NYX mRNA (PMID 34911549)
- [Air Pollutants results in increased abundance of [Ozone co-treated with Soot]] which results in decreased expression of OAS1A mRNA (PMID 34911549)
- [Air Pollutants results in increased abundance of Ozone] which results in decreased expression of OAS1A mRNA (PMID 34911549)
- [Air Pollutants results in increased abundance of [Ozone co-treated with Soot]] which results in decreased expression of OAS2 mRNA (PMID 34911549)
- [Air Pollutants results in increased abundance of Ozone] which results in decreased expression of OAS2 mRNA (PMID 34911549)
- [Air Pollutants results in increased abundance of [Ozone co-treated with Soot]] which results in decreased expression of OAS3 mRNA (PMID 34911549)
- [Air Pollutants results in increased abundance of [Ozone co-treated with Soot]] which results in decreased expression of OASL2 mRNA (PMID 34911549)
- [Air Pollutants results in increased abundance of Ozone] which results in increased expression of OBOX5 mRNA (PMID 27106289)
- [Air Pollutants results in increased abundance of Ozone] which results in increased expression of OCM mRNA (PMID 34911549)
- [Air Pollutants results in increased abundance of [Ozone co-treated with Soot]] which results in decreased expression of ODAD2 mRNA (PMID 34911549)
- [Air Pollutants results in increased abundance of [Ozone co-treated with Soot]] which results in increased expression of ODAD3 mRNA (PMID 34911549)
- [Air Pollutants results in increased abundance of [Ozone co-treated with Soot]] which results in increased expression of ODAD4 mRNA (PMID 34911549)
- [Air Pollutants results in increased abundance of [Ozone co-treated with Soot]] which results in increased expression of ODF2L mRNA (PMID 34911549)
- ferric ammonium citrate inhibits the reaction [Ozone results in increased expression of OGA protein] (PMID 24862973)
- [Air Pollutants results in increased abundance of Ozone] which results in increased expression of OGFRL1 mRNA (PMID 27106289)
- [Air Pollutants results in increased abundance of [Ozone co-treated with Soot]] which results in decreased expression of OGN mRNA (PMID 34911549)
- [Air Pollutants results in increased abundance of Ozone] which results in decreased expression of OGN mRNA (PMID 34911549)
- [Air Pollutants results in increased abundance of [Ozone co-treated with Soot]] which results in decreased expression of OGT mRNA (PMID 34911549)
- [Air Pollutants results in increased abundance of [Ozone co-treated with Soot]] which results in increased expression of OIP5 mRNA (PMID 34911549)
- [Air Pollutants results in increased abundance of Ozone] which results in increased expression of OIP5 mRNA (PMID 27106289, 34911549)
- [Air Pollutants results in increased abundance of [Ozone co-treated with Soot]] which results in increased expression of OLA1 mRNA (PMID 34911549)
- [Air Pollutants results in increased abundance of Ozone] which results in increased expression of OLA1 mRNA (PMID 34911549)
- [Air Pollutants results in increased abundance of Ozone] which results in decreased expression of OLFM1 mRNA (PMID 34911549)
- [Air Pollutants results in increased abundance of [Ozone co-treated with Soot]] which results in decreased expression of OLFML1 mRNA (PMID 34911549)
- [Air Pollutants results in increased abundance of Ozone] which results in decreased expression of OLFML2A mRNA (PMID 27106289)
- [Air Pollutants results in increased abundance of [Ozone co-treated with Soot]] which results in increased expression of OLFML2B mRNA (PMID 34911549)
- [Air Pollutants results in increased abundance of Ozone] which results in decreased expression of OLFR426 mRNA (PMID 27106289)
- [Air Pollutants results in increased abundance of Ozone] which results in decreased expression of OLFR555 mRNA (PMID 27106289)
- [Air Pollutants results in increased abundance of Ozone] which results in decreased expression of OLFR605 mRNA (PMID 27106289)
- [Air Pollutants results in increased abundance of Ozone] which results in decreased expression of OLFR622 mRNA (PMID 27106289)
- [Air Pollutants results in increased abundance of Ozone] which results in decreased expression of OLFR642 mRNA (PMID 27106289)
- [Air Pollutants results in increased abundance of Ozone] which results in decreased expression of OLFR649 mRNA (PMID 27106289)
- [Air Pollutants results in increased abundance of Ozone] which results in decreased expression of OLFR67 mRNA (PMID 27106289)
- [Air Pollutants results in increased abundance of [Ozone co-treated with Soot]] which results in increased expression of OLR1 mRNA (PMID 34911549)
- [Air Pollutants results in increased abundance of Ozone] which results in increased expression of OLR1 mRNA (PMID 34911549)
- [Air Pollutants results in increased abundance of Ozone] which results in decreased expression of OMD mRNA (PMID 27106289)
- [Air Pollutants results in increased abundance of Ozone] which results in decreased expression of ONECUT1 mRNA (PMID 27106289)
- [Air Pollutants results in increased abundance of [Ozone co-treated with Soot]] which results in increased expression of OOEP mRNA (PMID 34911549)
- [Air Pollutants results in increased abundance of Ozone] which results in increased expression of OOEP mRNA (PMID 34911549)
- A 967079 inhibits the reaction [Ozone results in decreased expression of OPA1 protein] (PMID 35928613)
- [Air Pollutants results in increased abundance of [Ozone co-treated with Soot]] which results in increased expression of OPHN1 mRNA (PMID 34911549)
- [Air Pollutants results in increased abundance of Ozone] which results in increased expression of OR2AG2B mRNA (PMID 27106289)
- [Air Pollutants results in increased abundance of Ozone] which results in decreased expression of OR4K39 mRNA (PMID 27106289)
- [Air Pollutants results in increased abundance of Ozone] which results in decreased expression of OR7G32 mRNA (PMID 27106289)
- [Air Pollutants results in increased abundance of [Ozone co-treated with Soot]] which results in increased expression of ORC1 mRNA (PMID 34911549)
- [Air Pollutants results in increased abundance of Ozone] which results in increased expression of ORC1 mRNA (PMID 34911549)
- [Air Pollutants results in increased abundance of [Ozone co-treated with Soot]] which results in increased expression of ORC6 mRNA (PMID 34911549)
- [Air Pollutants results in increased abundance of [Ozone co-treated with Soot]] which results in increased expression of ORM1 mRNA (PMID 34911549)
- [Air Pollutants results in increased abundance of [Ozone co-treated with Soot]] which results in increased expression of ORM2 mRNA (PMID 34911549)
- [Air Pollutants results in increased abundance of Ozone] which results in increased expression of ORM2 mRNA (PMID 27106289)
- [Air Pollutants results in increased abundance of Ozone] which results in increased expression of OSBPL3 mRNA (PMID 34911549)
- [Air Pollutants results in increased abundance of [Ozone co-treated with Soot]] which results in increased expression of OSCP1 mRNA (PMID 34911549)
- [Air Pollutants results in increased abundance of [Ozone co-treated with Soot]] which results in increased expression of OSGIN1 mRNA (PMID 34911549)
- [Air Pollutants results in increased abundance of [Ozone co-treated with Soot]] which results in increased expression of OSMR mRNA (PMID 34911549)
- [Air Pollutants results in increased abundance of Ozone] which results in increased expression of OSMR mRNA (PMID 34911549)
- [Air Pollutants results in increased abundance of [Ozone co-treated with Soot]] which results in decreased expression of OSTF1 mRNA (PMID 34911549)
- [Air Pollutants results in increased abundance of Ozone] which results in decreased expression of OSTF1 mRNA (PMID 34911549)
- [Air Pollutants results in increased abundance of Ozone] which results in decreased expression of OTOA mRNA (PMID 27106289)
- [Air Pollutants results in increased abundance of [Ozone co-treated with Soot]] which results in decreased expression of OTOP1 mRNA (PMID 34911549)
- [Air Pollutants results in increased abundance of Ozone] which results in decreased expression of OTOP1 mRNA (PMID 34911549)
- [[Ozone results in increased oxidation of Particulate Matter] which results in increased chemical synthesis of Aerosols] which results in decreased expression of OXTR mRNA (PMID 25361045)
- [[Ozone results in increased oxidation of Vehicle Emissions] which results in increased chemical synthesis of Aerosols] which results in decreased expression of OXTR mRNA (PMID 25361045)
- [Air Pollutants results in increased abundance of [Ozone co-treated with Soot]] which results in decreased expression of P2RX6 mRNA (PMID 34911549)
- [Air Pollutants results in increased abundance of Ozone] which results in decreased expression of P2RX6 mRNA (PMID 27106289, 34911549)
- [Air Pollutants results in increased abundance of [Ozone co-treated with Soot]] which results in decreased expression of P2RX7 mRNA (PMID 34911549)
- [Air Pollutants results in increased abundance of [Ozone co-treated with Soot]] which results in increased expression of P2RY1 mRNA (PMID 34911549)
- [Air Pollutants results in increased abundance of [Ozone co-treated with Soot]] which results in decreased expression of P2RY10 mRNA (PMID 34911549)
- [Air Pollutants results in increased abundance of Ozone] which results in decreased expression of P2RY10 mRNA (PMID 34911549)
- [Air Pollutants results in increased abundance of [Ozone co-treated with Soot]] which results in increased expression of P2RY13 mRNA (PMID 34911549)
- [Air Pollutants results in increased abundance of Ozone] which results in increased expression of P2RY13 mRNA (PMID 27106289, 34911549)
- [Air Pollutants results in increased abundance of [Ozone co-treated with Soot]] which results in increased expression of P4HA3 mRNA (PMID 34911549)
- [Air Pollutants results in increased abundance of Ozone] which results in increased expression of P4HA3 mRNA (PMID 34911549)
- [Air Pollutants results in increased abundance of [Ozone co-treated with Soot]] which results in increased expression of P4HB mRNA (PMID 34911549)
- [Air Pollutants results in increased abundance of [Ozone co-treated with Soot]] which results in decreased expression of P4HTM mRNA (PMID 34911549)
- [Air Pollutants results in increased abundance of Ozone] which results in decreased expression of P4HTM mRNA (PMID 34911549)
- [Air Pollutants results in increased abundance of [Ozone co-treated with Soot]] which results in increased expression of PA2G4 mRNA (PMID 34911549)
- [Air Pollutants results in increased abundance of Ozone] which results in increased expression of PABIR2 mRNA (PMID 34911549)
- [Air Pollutants results in increased abundance of [Ozone co-treated with Soot]] which results in decreased expression of PACS1 mRNA (PMID 34911549)
- [Air Pollutants results in increased abundance of [Ozone co-treated with Soot]] which results in decreased expression of PADI4 mRNA (PMID 34911549)
- [Air Pollutants results in increased abundance of [Ozone co-treated with Soot]] which results in increased expression of PAFAH1B3 mRNA (PMID 34911549)
- [Air Pollutants results in increased abundance of [Ozone co-treated with Soot]] which results in decreased expression of PAG1 mRNA (PMID 34911549)
- [Air Pollutants results in increased abundance of Ozone] which results in decreased expression of PAG1 mRNA (PMID 27106289)
- [Air Pollutants results in increased abundance of Ozone] which results in increased expression of PAG1 mRNA (PMID 27106289)
- [Air Pollutants results in increased abundance of [Ozone co-treated with Soot]] which results in decreased expression of PAGR1A mRNA (PMID 34911549)
- [Air Pollutants results in increased abundance of [Ozone co-treated with Soot]] which results in increased expression of PAK6 mRNA (PMID 34911549)
- [Air Pollutants results in increased abundance of Ozone] which results in increased expression of PAK6 mRNA (PMID 34911549)
- [Air Pollutants results in increased abundance of [Ozone co-treated with Soot]] which results in decreased expression of PALM mRNA (PMID 34911549)
- [Air Pollutants results in increased abundance of [Ozone co-treated with Soot]] which results in increased expression of PALS2 mRNA (PMID 34911549)
- [Air Pollutants results in increased abundance of [Ozone co-treated with Soot]] which results in decreased expression of PAMR1 mRNA (PMID 34911549)
- [Air Pollutants results in increased abundance of Ozone] which results in decreased expression of PAMR1 mRNA (PMID 34911549)
- [Air Pollutants results in increased abundance of Ozone] which results in decreased expression of PAN3 mRNA (PMID 34911549)
- [Air Pollutants results in increased abundance of Ozone] which results in increased expression of PAPPA mRNA (PMID 27106289)
- [Air Pollutants results in increased abundance of [Ozone co-treated with Soot]] which results in increased expression of PAQR5 mRNA (PMID 34911549)
- [Air Pollutants results in increased abundance of Ozone] which results in increased expression of PAQR5 mRNA (PMID 34911549)
- [Air Pollutants results in increased abundance of [Ozone co-treated with Soot]] which results in decreased expression of PARD6A mRNA (PMID 34911549)
- [Air Pollutants results in increased abundance of [Ozone co-treated with Soot]] which results in decreased expression of PARD6G mRNA (PMID 34911549)
- [Air Pollutants results in increased abundance of Ozone] which results in decreased expression of PARD6G mRNA (PMID 34911549)
- [Air Pollutants results in increased abundance of Ozone] which results in decreased expression of PARP10 mRNA (PMID 34911549)
- [Air Pollutants results in increased abundance of [Ozone co-treated with Soot]] which results in decreased expression of PARP14 mRNA (PMID 34911549)
- [Air Pollutants results in increased abundance of Ozone] which results in increased expression of PARP3 mRNA (PMID 34911549)
- [Air Pollutants results in increased abundance of [Ozone co-treated with Soot]] which results in decreased expression of PARP6 mRNA (PMID 34911549)
- [Air Pollutants results in increased abundance of [Ozone co-treated with Soot]] which results in increased expression of PARPBP mRNA (PMID 34911549)
- [Air Pollutants results in increased abundance of Ozone] which results in increased expression of PARPBP mRNA (PMID 34911549)
- [Air Pollutants results in increased abundance of [Ozone co-treated with Soot]] which results in decreased expression of PARVB mRNA (PMID 34911549)
- [Air Pollutants results in increased abundance of Ozone] which results in decreased expression of PARVB mRNA (PMID 34911549)
- [Air Pollutants results in increased abundance of [Ozone co-treated with Soot]] which results in increased expression of PASK mRNA (PMID 34911549)
- [Air Pollutants results in increased abundance of Ozone] which results in increased expression of PASK mRNA (PMID 34911549)
- [Air Pollutants results in increased abundance of [Ozone co-treated with Soot]] which results in decreased expression of PAX5 mRNA (PMID 34911549)
- [Air Pollutants results in increased abundance of Ozone] which results in decreased expression of PAXX mRNA (PMID 34911549)
- [Air Pollutants results in increased abundance of [Ozone co-treated with Soot]] which results in increased expression of PBDC1 mRNA (PMID 34911549)
- [Air Pollutants results in increased abundance of [Ozone co-treated with Soot]] which results in increased expression of PBK mRNA (PMID 34911549)
- [Air Pollutants results in increased abundance of Ozone] which results in increased expression of PBK mRNA (PMID 27106289, 34911549)
- TTPA protein affects the reaction [Ozone results in increased expression of PBK mRNA] (PMID 19555225)
- [Air Pollutants results in increased abundance of [Ozone co-treated with Soot]] which results in increased expression of PBP2 mRNA (PMID 34911549)
- [Air Pollutants results in increased abundance of Ozone] which results in increased expression of PBP2 mRNA (PMID 27106289, 34911549)
- [Air Pollutants results in increased abundance of [Ozone co-treated with Soot]] which results in increased expression of PBX4 mRNA (PMID 34911549)
- [Air Pollutants results in increased abundance of Ozone] which results in increased expression of PBX4 mRNA (PMID 34911549)
- [Air Pollutants results in increased abundance of [Ozone co-treated with Soot]] which results in decreased expression of PCBP3 mRNA (PMID 34911549)
- [Air Pollutants results in increased abundance of [Ozone co-treated with Soot]] which results in decreased expression of PCDH1 mRNA (PMID 34911549)
- [Air Pollutants results in increased abundance of [Ozone co-treated with Soot]] which results in decreased expression of PCDH12 mRNA (PMID 34911549)
- [Air Pollutants results in increased abundance of Ozone] which results in decreased expression of PCDH12 mRNA (PMID 34911549)
- [Air Pollutants results in increased abundance of [Ozone co-treated with Soot]] which results in decreased expression of PCDH17 mRNA (PMID 34911549)
- [Air Pollutants results in increased abundance of Ozone] which results in decreased expression of PCDH17 mRNA (PMID 34911549)
- [Air Pollutants results in increased abundance of [Ozone co-treated with Soot]] which results in decreased expression of PCDH18 mRNA (PMID 34911549)
- [Air Pollutants results in increased abundance of Ozone] which results in decreased expression of PCDH20 mRNA (PMID 27106289)
- [Air Pollutants results in increased abundance of Ozone] which results in increased expression of PCDH9 mRNA (PMID 27106289)
- [Air Pollutants results in increased abundance of [Ozone co-treated with Soot]] which results in decreased expression of PCDHAC2 mRNA (PMID 34911549)
- [Air Pollutants results in increased abundance of Ozone] which results in decreased expression of PCDHAC2 mRNA (PMID 27106289, 34911549)
- [Air Pollutants results in increased abundance of Ozone] which results in increased expression of PCDHB11 mRNA (PMID 27106289)
- [Air Pollutants results in increased abundance of [Ozone co-treated with Soot]] which results in decreased expression of PCDHB22 mRNA (PMID 34911549)
- [Air Pollutants results in increased abundance of Ozone] which results in decreased expression of PCDHB22 mRNA (PMID 34911549)
- [Air Pollutants results in increased abundance of Ozone] which results in increased expression of PCDHB9 mRNA (PMID 27106289)
- [Air Pollutants results in increased abundance of [Ozone co-treated with Soot]] which results in decreased expression of PCDHGA4 mRNA (PMID 34911549)
- [Air Pollutants results in increased abundance of Ozone] which results in decreased expression of PCDHGA4 mRNA (PMID 34911549)
- [Air Pollutants results in increased abundance of [Ozone co-treated with Soot]] which results in decreased expression of PCDHGA5 mRNA (PMID 34911549)
- [Air Pollutants results in increased abundance of [Ozone co-treated with Soot]] which results in decreased expression of PCDHGA6 mRNA (PMID 34911549)
- [Air Pollutants results in increased abundance of [Ozone co-treated with Soot]] which results in decreased expression of PCDHGB2 mRNA (PMID 34911549)
- [Air Pollutants results in increased abundance of [Ozone co-treated with Soot]] which results in decreased expression of PCK1 mRNA (PMID 34911549)
- [Air Pollutants results in increased abundance of [Ozone co-treated with Soot]] which results in increased expression of PCK2 mRNA (PMID 34911549)
- [Air Pollutants results in increased abundance of [Ozone co-treated with Soot]] which results in increased expression of PCLAF mRNA (PMID 34911549)
- [Air Pollutants results in increased abundance of Ozone] which results in increased expression of PCLAF mRNA (PMID 34911549)
- [Air Pollutants results in increased abundance of Ozone] which results in decreased expression of PCLO mRNA (PMID 27106289)
- [Air Pollutants results in increased abundance of [Ozone co-treated with Soot]] which results in increased expression of PCNA mRNA (PMID 34911549)
- [Air Pollutants results in increased abundance of Ozone] which results in increased expression of PCNA mRNA (PMID 34911549)
- [Air Pollutants results in increased abundance of [Ozone co-treated with Soot]] which results in decreased expression of PCNX1 mRNA (PMID 34911549)
- [Air Pollutants results in increased abundance of Ozone] which results in decreased expression of PCNX1 mRNA (PMID 34911549)
- [Air Pollutants results in increased abundance of [Ozone co-treated with Soot]] which results in decreased expression of PCNX3 mRNA (PMID 34911549)
- [Air Pollutants results in increased abundance of [Ozone co-treated with Soot]] which results in decreased expression of PCOLCE2 mRNA (PMID 34911549)
- [Air Pollutants results in increased abundance of Ozone] which results in decreased expression of PCOLCE2 mRNA (PMID 34911549)
- [Air Pollutants results in increased abundance of [Ozone co-treated with Soot]] which results in decreased expression of PCP4L1 mRNA (PMID 34911549)
- [Air Pollutants results in increased abundance of Ozone] which results in decreased expression of PCP4L1 mRNA (PMID 34911549)
- [Air Pollutants results in increased abundance of Ozone] which results in increased expression of PCSK5 mRNA (PMID 27106289)
- [Air Pollutants results in increased abundance of Ozone] which results in increased expression of PDCD11 mRNA (PMID 27106289)
- [Air Pollutants results in increased abundance of [Ozone co-treated with Soot]] which results in decreased expression of PDCD4 mRNA (PMID 34911549)
- [Air Pollutants results in increased abundance of Ozone] which results in decreased expression of PDCD4 mRNA (PMID 34911549)
- [Air Pollutants results in increased abundance of Ozone] which results in increased expression of PDCD6IP mRNA (PMID 34911549)
- [Air Pollutants results in increased abundance of Ozone] which results in increased expression of PDE1A mRNA (PMID 34911549)
- [Air Pollutants results in increased abundance of [Ozone co-treated with Soot]] which results in decreased expression of PDE3A mRNA (PMID 34911549)
- [Air Pollutants results in increased abundance of Ozone] which results in decreased expression of PDE3A mRNA (PMID 34911549)
- [Air Pollutants results in increased abundance of [Ozone co-treated with Soot]] which results in decreased expression of PDE4C mRNA (PMID 34911549)
- [Air Pollutants results in increased abundance of [Ozone co-treated with Soot]] which results in decreased expression of PDE5A mRNA (PMID 34911549)
- [Air Pollutants results in increased abundance of Ozone] which results in decreased expression of PDE5A mRNA (PMID 34911549)
- [Air Pollutants results in increased abundance of [Ozone co-treated with Soot]] which results in decreased expression of PDE7B mRNA (PMID 34911549)
- [Air Pollutants results in increased abundance of [Ozone co-treated with Soot]] which results in decreased expression of PDE8B mRNA (PMID 34911549)
- [Air Pollutants results in increased abundance of Ozone] which results in decreased expression of PDE8B mRNA (PMID 27106289, 34911549)
- [Air Pollutants results in increased abundance of [Ozone co-treated with Soot]] which results in decreased expression of PDE9A mRNA (PMID 34911549)
- [Air Pollutants results in increased abundance of [Ozone co-treated with Soot]] which results in decreased expression of PDGFD mRNA (PMID 34911549)
- [Air Pollutants results in increased abundance of Ozone] which results in decreased expression of PDGFD mRNA (PMID 27106289)
- [Air Pollutants results in increased abundance of [Ozone co-treated with Soot]] which results in decreased expression of PDGFRA mRNA (PMID 34911549)
- [Air Pollutants results in increased abundance of [Ozone co-treated with Soot]] which results in decreased expression of PDGFRB mRNA (PMID 34911549)
- [Air Pollutants results in increased abundance of Ozone] which results in decreased expression of PDGFRB mRNA (PMID 34911549)
- [Air Pollutants results in increased abundance of [Ozone co-treated with Soot]] which results in decreased expression of PDK2 mRNA (PMID 34911549)
- [Air Pollutants results in increased abundance of Ozone] which results in decreased expression of PDK2 mRNA (PMID 34911549)
- [Air Pollutants results in increased abundance of [Ozone co-treated with Soot]] which results in increased expression of PDK3 mRNA (PMID 34911549)
